Regulon: UriR regulon
Species: Listeria seeligeri serovar 1/2b str. SLCC3954
Database: RegPrecise 3
Biological process: Nucleoside utilization
Effector: Pyrimidine nucleoside
Regulator family: LacI
Regulator locus tag: lse_1976
Regulog: UriR - Listeriaceae
Regulator type: Transcription factor
Size: 1 genes in 1 operons
Method: comparative genomics reconstruction; positions are relative to the first gene's start codon

Regulated operons:
Operon pdp
  Site: TTAGTAAAACGGTTTACTTG at -90 (score 6.8)
  pdp (lse_1975): Pyrimidine-nucleoside phosphorylase (EC 2.4.2.2)
